# Fallopian tube
Organism: Homo sapiens
Source: UniProt tissue, tissue

Members (14):
1. ADAMTSL3, AGTR2, DDX54, DEFA5, DHX37, FOLH1, GLI1, IL20, KLK6, LAMP3, MSMB, PAGE4, PDGFC, USH2A